Spata16 (MGI:MGI:1918112)
Organism: Mus musculus
Type: Gene Ontology causal activity model

Annotated activities:
- Spata16 acts causally upstream of or within spermatogenesis [mutant phenotype: PMID 29065458]
- Spata16 has no recorded molecular function [no data found: GO_REF:0000015]
Other statements:
- Spata16 (located in Golgi apparatus) [sequence orthology: PMID 12529416]